Pathway figure: Emerging therapies to inhibit the development of brain edema after traumatic brain injury (TBI)
Paper: Emerging Therapies in Traumatic Brain Injury. Patrick M. Kochanek, et al. Semin Neurol. ;35(1):83-100. PMC4356170, F2
Possible Homo sapiens genes, matched automatically to the figure's text: AQP4, TLR4, ABCC8, IL6

Caption: Emerging therapies to inhibit the development of brain edema after traumatic brain injury (TBI). On the left, the novel molecular pathway of brain edema formation proposed by Laird et al, which hypothesizes that in areas of necrosis, HMGBl release from neurons binds to TLR4 receptors on microglia and leads to elaboration of IL 6. IL 6 triggers upregulation of AQP4 water channels in astrocytes with water uptake across the blood brain barrier and astrocyte swelling. On the right, a second pathway involves upregulation of the SUR1 channel on neurons, astrocytes, and cerebrovascular endothelium. This monovalent cation channel is normally absent but is upregulated after TBI. Emerging therapies targeting both pathways (identified by 0). For the HMGB1 TLR4 cascade (left), potential therapies include (1) the HMGBl binding agent glycyrrhizin or release inhibitor ethyl pyruvate, (2) inhibitors of TLR4 signaling (VGX 1027 or resatorvid), or (3) AQP4 antagonists. The prototype therapy targeting the SURl channel pathway (right) is glibenclamide. HMGB-1, high mobility box protein 1; TLR4, toll like receptor 4; IL 6, interleukin 6; AQP4, aquaporin 4; SURl, sulfonylurea receptor 1.
